N-(2-propynyl)-2-(5-benzyloxy-indolyl) methylamine
organism not stated, Comparative Toxicogenomics Database, MeSH C470996

N-(2-propynyl)-2-(5-benzyloxy-indolyl) methylamine results in decreased activity of protein:
- MAOB (PMID 11215752)
